MNXR149556: reaction in the MetaNetX namespace

Reaction: (4S,7R)-4-isopropenyl-7-methyloxepan-2-one (MNXM2045) = (3S,6R)-6-hydroxy-3-isopropenylheptanoate (MNXM2891)
Not balanced or not checked.
Compounds:
- (4S,7R)-4-isopropenyl-7-methyloxepan-2-one (MNXM2045; chebi:233), C10H16O2, charge 0, SMILES C=C(C)[C@H]1CC[C@@H](C)OC(=O)C1
- (3S,6R)-6-hydroxy-3-isopropenylheptanoate (MNXM2891; chebi:64226), C10H17O3, charge -1, SMILES C=C(C)[C@@H](CC[C@@H](C)O)CC(=O)[O-]

The same reaction in each source database:
- ModelSEED rxn04258: (4S,7R)-4-Isopropenyl-7-methyl-2-oxo-oxepanone = (3S)-6-Hydroxy-3-isopropenyl-heptanoate
